L-Histidyl-tRNA(His) (cpd12228) in ModelSEED biochemistry

formula C21H31N3O17P2R3, charge -1, mass 389.0

KEGG C02988; BiGG histrna

Formed in:
- ATP + L-Histidine + tRNA(His) <=> PPi + AMP + H+ + L-Histidyl-tRNA(His) (rxn06439, EC 6.1.1.21)
Consumed in:
- 4.2 ATP + 0.05 L-Lysyl-tRNA + 0.13 L-Alanyl-tRNA + 0.07 L-Leucyl-tRNA + 0.03 L-Arginyl-tRNA + 0.04 Gln-tRNA(Gln) + 0.2 Glycyl-tRNA(Gly) + 0.02 L-Methionyl-tRNA + 0.04 L-Seryl-tRNA(Ser) + 0.08 L-Valyl-tRNA(Val) + 0.04 L-Prolyl-tRNA(Pro) + 0.02 L-Tyrosyl-tRNA(Tyr) + 0.04 L-Aspartyl-tRNA(Asp) + 0.04 L-Glutamyl-tRNA-Glu + 0.01 L-Histidyl-tRNA(His) + 0.05 L-Threonyl-tRNA(Thr) + 0.02 L-Cysteinyl-tRNA(Cys) + 0.05 L-Isoleucyl-tRNA(Ile) + 0.04 Asn-tRNA(Asn) + 0.02 L-Phenylalanyl-tRNA(Phe) + 0.01 L-Tryptophanyl-tRNA(Trp) <=> 4.2 ADP + 4.2 Phosphate + 0.0988 Protein + 0.02 tRNA(Tyr) + 0.13 tRNA(Ala) + 0.03 tRNA(Arg) + 0.04 tRNA(Asn) + 0.04 tRNA(Asp) + 0.02 tRNA(Cys) + 0.04 tRNA(Gln) + 0.04 tRNA-Glu + 0.2 tRNA(Gly) + 0.01 tRNA(His) + 0.05 tRNA(Ile) + 0.07 tRNA(Leu) + 0.05 tRNA(Lys) + 0.02 tRNA(Met) + 0.02 tRNA(Phe) + 0.04 tRNA(Pro) + 0.04 tRNA(Ser) + 0.05 tRNA(Thr) + 0.01 tRNA(Trp) + 0.08 tRNA(Val) (rxn12192)
- 19974 H2O + 19944 GTP + 1083 L-Alanyl-tRNA + 777 L-Leucyl-tRNA + 449 L-Arginyl-tRNA + 524 Gln-tRNA(Gln) + 934 Glycyl-tRNA(Gly) + 257 L-Methionyl-tRNA + 598 L-Seryl-tRNA(Ser) + 596 L-Valyl-tRNA(Val) + 436 L-Prolyl-tRNA(Pro) + 253 L-Tyrosyl-tRNA(Tyr) + 660 L-Aspartyl-tRNA(Asp) + 612 L-Glutamyl-tRNA-Glu + 177 L-Histidyl-tRNA(His) + 566 L-Threonyl-tRNA(Thr) + 107 L-Cysteinyl-tRNA(Cys) + 506 L-Isoleucyl-tRNA(Ile) + 507 Asn-tRNA(Asn) + 330 L-Phenylalanyl-tRNA(Phe) + 125 L-Tryptophanyl-tRNA(Trp) + 505 L-Lysine-tRNA (Lys) <=> 19944 Phosphate + 19944 GDP + 28346 H+ + 253 tRNA(Tyr) + 1083 tRNA(Ala) + 449 tRNA(Arg) + 507 tRNA(Asn) + 660 tRNA(Asp) + 107 tRNA(Cys) + 524 tRNA(Gln) + 612 tRNA-Glu + 934 tRNA(Gly) + 177 tRNA(His) + 506 tRNA(Ile) + 777 tRNA(Leu) + 505 tRNA(Lys) + 257 tRNA(Met) + 330 tRNA(Phe) + 436 tRNA(Pro) + 598 tRNA(Ser) + 566 tRNA(Thr) + 125 tRNA(Trp) + 596 tRNA(Val) + protein for shewanella MR-1 (aerobic growth) (rxn13742)
- L-Histidyl-tRNA(His) <=> tRNA(His) + L-Histidine_biomass (rxn31128)
- L-Histidyl-tRNA(His) <=> tRNA(His) + C00135_biomass (rxn31621)